N-acetylglutamylphosphate reductase (Probable N-acetyl-gamma-glutamyl-phosphate reductase, chloroplastic, At2g19940, UniProt Q93Z70)

Organism: Arabidopsis thaliana
EC: 1.2.1.38

Reactions catalysed
N-Acetyl-L-glutamyl 5-phosphate + NADPH + Hydrogen Ion => N-Acetyl-L-glutamate 5-semialdehyde + Phosphate + NADP